Caption: Indomethacin: a nonselective COX inhibitor, NS-398: a selective COX-2 inhibitor, SC-560: a selective COX-1 inhibitor.
Paper: Paracrine Effects of Bone Marrow–Derived Endothelial Progenitor Cells: Cyclooxygenase-2/Prostacyclin Pathway in Pulmonary Arterial Hypertension. Dong-Mei Jiang, et al. PLoS One. 2013;8(11):e79215. PMC3832480, F1
Pathway figure: Paracrine Effects of Bone Marrow–Derived Endothelial Progenitor Cells: Cyclooxygenase-2/Prostacyclin Pathway in Pulmonary Arterial Hypertension
